GMCSF-mediated signaling events

Organism: Homo sapiens
Source: NCI-Nature Pathway Interaction Database gmcsf_pathway

Outcomes:
- apoptosis: negative regulators: GMCSF/GMR alpha/CSF2RB (dimer)/LYN/SYK {active}
- cell proliferation: positive regulators: Erk1-2-active (MAPK3) {active}

Steps (the source gives no order; links and order are inferred where one step's product is used by another):

Reaction 1: Complex assembly
Inputs: GMR alpha (CSF2RA) [integral to membrane] + GMCSF (CSF2) [extracellular region]
Outputs: GMCSF/GMR alpha [integral to membrane]
Where:
  GMCSF/GMR alpha = complex of GMCSF (CSF2), GMR alpha (CSF2RA)
PMID: 7957082, 10567387, 1704802, 9166423, 2464767, 2990915, 1532144, 8204877, 1856212, 3014035, 2555171, 1702217
Next: step 2, step 31

Reaction 2: Complex assembly
Inputs: 2 GMCSF/GMR alpha + CSF2RB/JAK2 (dimer)
Outputs: GMCSF/GMR alpha/CSF2RB/JAK2 (dimer)
Takes place in: integral to membrane
Where:
  CSF2RB/JAK2 (dimer) = complex of 2 Jak2 {inactive}, 2 CSF2RB
  GMCSF/GMR alpha/CSF2RB/JAK2 (dimer) = complex of 2 GMCSF (CSF2), 2 Jak2 {inactive}, 2 GMR alpha (CSF2RA), 2 CSF2RB
PMID: 7527392, 11207369, 8278375, 10753826, 1396555, 18678938, 12393492, 10567387, 7957082, 9166423, 11238105, 10477723, 8824238, 8204877, 10736232, 8007942, 16754968
Next: step 3, step 36

Reaction 3: Complex assembly
Inputs: 2 GMCSF/GMR alpha/CSF2RB/JAK2 (dimer)
Outputs: GMCSF/GMR alpha/CSF2RB/JAK2 (dodecamer) {active, form 1}
Takes place in: integral to membrane
Where:
  GMCSF/GMR alpha/CSF2RB/JAK2 (dodecamer) {active, form 1} = complex of 4 GMCSF (CSF2), 4 Jak2 {active, O4'-phospho-L-tyrosine at 1007}, 4 GMR alpha (CSF2RA), 4 CSF2RB
PMID: 7527392, 8007942, 11238105, 18692472
Next: step 4, step 17, step 29, step 26

Reaction 4
Inputs: GMCSF/GMR alpha/CSF2RB/JAK2 (dodecamer) {active, form 1}
Outputs: GMCSF/GMR alpha/CSF2RB/JAK2 (dodecamer) {active, form 2}
Takes place in: integral to membrane
Where:
  GMCSF/GMR alpha/CSF2RB/JAK2 (dodecamer) {active, form 2} = complex of 4 GMCSF (CSF2), 4 CSF2RB {O4'-phospho-L-tyrosine at 593, O4'-phospho-L-tyrosine at 766}, 4 Jak2 {active, O4'-phospho-L-tyrosine at 1007}, 4 GMR alpha (CSF2RA)
PMID: 7567993, 16437163, 8647804, 9389692
Next: step 5

Reaction 5: Complex assembly
Inputs: SHC (SHC1) + GMCSF/GMR alpha/CSF2RB/JAK2 (dodecamer) {active, form 2} [integral to membrane]
Outputs: GMCSF/GMR alpha/CSF2RB/JAK2 (dodecamer)/SHC {active} [integral to membrane]
Where:
  GMCSF/GMR alpha/CSF2RB/JAK2 (dodecamer)/SHC {active} = complex of SHC (SHC1) {O4'-phospho-L-tyrosine at 349, O4'-phospho-L-tyrosine at 350, O4'-phospho-L-tyrosine at 427}, 4 GMCSF (CSF2), 4 CSF2RB {O4'-phospho-L-tyrosine at 593, O4'-phospho-L-tyrosine at 766}, 4 Jak2 {active, O4'-phospho-L-tyrosine at 1007}, 4 GMR alpha (CSF2RA)
PMID: 8631792, 7567993, 7513165, 16437163, 8647804, 7898932
Next: step 11, step 14, step 6

Reaction 6: Complex assembly
Inputs: GRB2/SOS1 {form 1} + GMCSF/GMR alpha/CSF2RB/JAK2 (dodecamer)/SHC {active} [integral to membrane]
Outputs: GMCSF/GMR alpha/CSF2RB/JAK2 (dodecamer)/SHC/GRB2/SOS1 {active} [integral to membrane]
Where:
  GRB2/SOS1 {form 1} = complex of Grb2, SOS1
  GMCSF/GMR alpha/CSF2RB/JAK2 (dodecamer)/SHC/GRB2/SOS1 {active} = complex of SHC (SHC1) {O4'-phospho-L-tyrosine at 349, O4'-phospho-L-tyrosine at 350, O4'-phospho-L-tyrosine at 427}, 4 GMCSF (CSF2), 4 CSF2RB {O4'-phospho-L-tyrosine at 593, O4'-phospho-L-tyrosine at 766}, 4 Jak2 {active, O4'-phospho-L-tyrosine at 1007}, Grb2, 4 GMR alpha (CSF2RA), SOS1
PMID: 7898932, 12032860
Next: step 7

Reaction 7
Inputs: RAS family/GDP {inactive} [plasma membrane] + GTP
Outputs: GDP + RAS family/GDP {active} [plasma membrane]
Enzyme or catalyst: GMCSF/GMR alpha/CSF2RB/JAK2 (dodecamer)/SHC/GRB2/SOS1 {active} [integral to membrane]
Where:
  RAS family/GDP {inactive} = complex of GDP, RAS family
  RAS family = any of H-RAS isoform 2 (HRAS), K-RAS isoform 2A (KRAS), H-RAS isoform 1 (HRAS), K-RAS isoform 2B (KRAS), N-RAS (NRAS)
  RAS family/GDP {active} = complex of RAS family, GTP
PMID: 8223433, 7898932, 12920017, 12032860
Next: step 8

Reaction 8
Inputs: RAF1
Outputs: RAF1 {active}
Enzyme or catalyst: RAS family/GDP {active} [plasma membrane]
PMID: 9447970
Next: step 9

Reaction 9
Inputs: MEK1-2
Outputs: MEK1-2-active (MAP2K1) {active}
Enzyme or catalyst: RAF1 {active}
Where:
  MEK1-2 = any of MEK1 (MAP2K1), MEK2 (MAP2K2)
  MEK1-2-active (MAP2K1) {active} = any of MEK1 (MAP2K1) {O-phospho-L-serine at 218, O-phospho-L-serine at 222}, MEK2 (MAP2K2) {O-phospho-L-serine at 222, O-phospho-L-serine at 226}
PMID: 8223433, 7898932, 12920017
Next: step 10

Reaction 10
Inputs: Erk1-2
Outputs: Erk1-2-active (MAPK3) {active}
Enzyme or catalyst: MEK1-2-active (MAP2K1) {active}
Where:
  Erk1-2 = any of Erk1 (MAPK3), Erk2 (MAPK1)
  Erk1-2-active (MAPK3) {active} = any of Erk1 (MAPK3) {active, O-phospho-L-threonine at 201, O4'-phospho-L-tyrosine at 203}, Erk2 (MAPK1) {active, O-phospho-L-threonine at 182, O4'-phospho-L-tyrosine at 184}
PMID: 9731057, 8223433, 7898932, 9447970, 12920017
Next: cell proliferation

Reaction 11: Complex assembly
Inputs: GRB2/GAB2 + GMCSF/GMR alpha/CSF2RB/JAK2 (dodecamer)/SHC {active} [integral to membrane]
Outputs: GMCSF/GMR alpha/CSF2RB/JAK2 (dodecamer)/SHC/GRB2/GAB2 {active} [integral to membrane]
Where:
  GRB2/GAB2 = complex of GAB2, Grb2
  GMCSF/GMR alpha/CSF2RB/JAK2 (dodecamer)/SHC/GRB2/GAB2 {active} = complex of SHC (SHC1) {O4'-phospho-L-tyrosine at 349, O4'-phospho-L-tyrosine at 350, O4'-phospho-L-tyrosine at 427}, 4 GMCSF (CSF2), 4 CSF2RB {O4'-phospho-L-tyrosine at 593, O4'-phospho-L-tyrosine at 766}, 4 Jak2 {active, O4'-phospho-L-tyrosine at 1007}, Grb2, 4 GMR alpha (CSF2RA), GAB2 {O4'-phospho-L-tyrosine}
PMID: 10982827
Next: step 12

Reaction 12: Complex assembly
Inputs: PI3K {form 2} [cytoplasm] + GMCSF/GMR alpha/CSF2RB/JAK2 (dodecamer)/SHC/GRB2/GAB2 {active} [integral to membrane]
Outputs: GMCSF/GMR alpha/CSF2RB/JAK2 (dodecamer)/SHC/GRB2/GAB2/PI3K {active} [integral to membrane]
Where:
  PI3K {form 2} = complex of P110-alpha (PIK3CA), PIK3R1
  GMCSF/GMR alpha/CSF2RB/JAK2 (dodecamer)/SHC/GRB2/GAB2/PI3K {active} = complex of SHC (SHC1) {O4'-phospho-L-tyrosine at 349, O4'-phospho-L-tyrosine at 350, O4'-phospho-L-tyrosine at 427}, P110-alpha (PIK3CA), 4 GMCSF (CSF2), 4 CSF2RB {O4'-phospho-L-tyrosine at 593, O4'-phospho-L-tyrosine at 766}, PIK3R1, 4 Jak2 {active, O4'-phospho-L-tyrosine at 1007}, Grb2, 4 GMR alpha (CSF2RA), GAB2 {O4'-phospho-L-tyrosine}
PMID: 16437163, 10982827, 8223433, 10362354
Next: step 13

Reaction 13: Complex assembly
Inputs: GMCSF/GMR alpha/CSF2RB/JAK2 (dodecamer)/SHC/GRB2/GAB2/PI3K {active}
Takes place in: integral to membrane
PMID: 10982827, 8223433, 10362354

Reaction 14: Complex assembly
Inputs: SHIP + GMCSF/GMR alpha/CSF2RB/JAK2 (dodecamer)/SHC {active} [integral to membrane]
Outputs: GMCSF/GMR alpha/CSF2RB/JAK2 (dodecamer)/SHC/SHIP {active} [integral to membrane]
Where:
  GMCSF/GMR alpha/CSF2RB/JAK2 (dodecamer)/SHC/SHIP {active} = complex of SHC (SHC1) {O4'-phospho-L-tyrosine at 349, O4'-phospho-L-tyrosine at 350, O4'-phospho-L-tyrosine at 427}, 4 GMCSF (CSF2), 4 CSF2RB {O4'-phospho-L-tyrosine at 593, O4'-phospho-L-tyrosine at 766}, 4 Jak2 {active, O4'-phospho-L-tyrosine at 1007}, 4 GMR alpha (CSF2RA), SHIP
PMID: 17638849
Next: step 15

Reaction 15
Inputs: PI-3-4-5-P3
Outputs: PI-3-4-P2
Takes place in: plasma membrane
Enzyme or catalyst: GMCSF/GMR alpha/CSF2RB/JAK2 (dodecamer)/SHC/SHIP {active} [integral to membrane]
PMID: 17638849
Next: step 16

Reaction 16
Negative regulators: PI-3-4-P2 [plasma membrane]
PMID: 17638849

Reaction 17
Inputs: STAT5
Outputs: STAT5-active (STAT5A) {active} [cytoplasm]
Enzyme or catalyst: GMCSF/GMR alpha/CSF2RB/JAK2 (dodecamer) {active, form 1} [integral to membrane]
Where:
  STAT5 = any of STAT5A, STAT5B
  STAT5-active (STAT5A) {active} = any of STAT5A {active, O4'-phospho-L-tyrosine at 694}, STAT5B {active, O4'-phospho-L-tyrosine at 699}
PMID: 9389692, 11238105, 18692472, 12032860
Next: step 18

Reaction 18: Complex assembly
Inputs: 2 STAT5-active (STAT5A) {active}
Outputs: STAT5 (dimer)-active {active}
Takes place in: cytoplasm
Where:
  STAT5 (dimer)-active {active} = any of STAT5B (dimer) {active, form 1}, STAT5A/B (dimer) {active}, STAT5A (dimer) {active, form 1}
  STAT5B (dimer) {active, form 1} = complex of 2 STAT5B {O4'-phospho-L-tyrosine at 699}
  STAT5A (dimer) {active, form 1} = complex of 2 STAT5A {O4'-phospho-L-tyrosine at 694}
PMID: 9389692, 11238105, 18692472, 12032860
Next: step 19

Reaction 19: Transport
Inputs: STAT5 (dimer)-active {active} [cytoplasm]
Outputs: STAT5 (dimer)-active {active} [nucleus]
PMID: 8824238, 12032860
Next: step 20, step 21, step 22, step 23, step 24, step 25

Reaction 20: Gene expression
Product: OSM
Positive regulators: STAT5 (dimer)-active {active} [nucleus]
PMID: 10556323

Reaction 21: Gene expression
Product: PIM1
Positive regulators: the process Monocyte | STAT5 (dimer)-active {active} [nucleus]
PMID: 11867689

Reaction 22: Gene expression
Product: CCL2
Positive regulators: STAT5 (dimer)-active {active} [nucleus]
PMID: 18089573

Reaction 23: Gene expression
Product: CISH
Positive regulators: the process Monocyte | STAT5 (dimer)-active {active} [nucleus]
PMID: 11245630, 11867689

Reaction 24: Gene expression
Product: Fos
Positive regulators: STAT5 (dimer)-active {active} [nucleus]
PMID: 9680354

Reaction 25: Gene expression
Product: IRF-8 (IRF8)
Negative regulators: STAT5 (dimer)-active {active} [nucleus]
PMID: 18342552

Reaction 26
Inputs: STAT1-3
Outputs: STAT1-3-active (STAT2) {active} [cytoplasm]
Enzyme or catalyst: GMCSF/GMR alpha/CSF2RB/JAK2 (dodecamer) {active, form 1} [integral to membrane]
Where:
  STAT1-3 = any of STAT1, STAT3
  STAT1-3-active (STAT2) {active} = any of STAT1 {O4'-phospho-L-tyrosine at 701}, STAT3 {O4'-phospho-L-tyrosine at 705, O-phospho-L-serine at 727}
PMID: 8631962, 12032860
Next: step 27

Reaction 27: Complex assembly
Inputs: 2 STAT1-3-active (STAT2) {active}
Outputs: STAT1-3 (dimer) {active}
Takes place in: cytoplasm
Where:
  STAT1-3 (dimer) {active} = any of STAT1 (dimer) {active, form 1}, STAT3 (dimer) {active, form 1}
  STAT1 (dimer) {active, form 1} = complex of 2 STAT1 {O4'-phospho-L-tyrosine at 701}
  STAT3 (dimer) {active, form 1} = complex of 2 STAT3 {O4'-phospho-L-tyrosine at 705, O-phospho-L-serine at 727}
PMID: 8631962, 12032860
Next: step 28

Reaction 28: Transport
Inputs: STAT1-3 (dimer) {active} [cytoplasm]
Outputs: STAT1-3 (dimer) {active} [nucleus]
PMID: 8631962, 12032860

Reaction 29
Inputs: GMCSF/GMR alpha/CSF2RB/JAK2 (dodecamer) {active, form 1}
Outputs: GMCSF/GMR alpha/CSF2RB/JAK2 (dodecamer) {active, form 3}
Takes place in: integral to membrane
Where:
  GMCSF/GMR alpha/CSF2RB/JAK2 (dodecamer) {active, form 3} = complex of 4 CSF2RB {O4'-phospho-L-tyrosine at 628}, 4 GMCSF (CSF2), 4 Jak2 {active, O4'-phospho-L-tyrosine at 1007}, 4 GMR alpha (CSF2RA)
PMID: 9389692, 10362354
Next: step 30

Reaction 30: Complex assembly
Inputs: SHP2 (PTPN11) + GMCSF/GMR alpha/CSF2RB/JAK2 (dodecamer) {active, form 3} [integral to membrane]
Outputs: GMCSF/GMR alpha/CSF2RB/JAK2 (dodecamer)/SHP2 {active} [integral to membrane]
Where:
  GMCSF/GMR alpha/CSF2RB/JAK2 (dodecamer)/SHP2 {active} = complex of 4 CSF2RB {O4'-phospho-L-tyrosine at 628}, 4 GMCSF (CSF2), SHP2 (PTPN11), 4 Jak2 {active, O4'-phospho-L-tyrosine at 1007}, 4 GMR alpha (CSF2RA)
PMID: 7522233, 9973406

Reaction 31: Complex assembly
Inputs: CSF2RB (dimer) + 2 GMCSF/GMR alpha
Outputs: GMCSF/GMR alpha/CSF2RB (dimer) {active}
Takes place in: integral to membrane
Where:
  CSF2RB (dimer) = complex of 2 CSF2RB
  GMCSF/GMR alpha/CSF2RB (dimer) {active} = complex of 2 GMCSF (CSF2), 2 GMR alpha (CSF2RA), 2 CSF2RB
PMID: 7957082, 10567387, 11207369, 9166423, 8278375, 10753826, 8824238, 10477723, 1396555, 8204877, 18678938, 10736232, 12393492, 16754968
Next: step 32, step 34

Reaction 32: Complex assembly
Inputs: GMCSF/GMR alpha/CSF2RB (dimer) {active} [integral to membrane] + Lyn
Outputs: GMCSF/GMR alpha/CSF2RB (dimer)/LYN {active} [integral to membrane]
Where:
  GMCSF/GMR alpha/CSF2RB (dimer)/LYN {active} = complex of 2 GMCSF (CSF2), Lyn {active, O4'-phospho-L-tyrosine}, 2 GMR alpha (CSF2RA), 2 CSF2RB
PMID: 8666899, 8943427, 8392933, 10395690, 20173116, 7636265, 10672044, 9973406
Next: step 33

Reaction 33: Complex assembly
Inputs: Syk + GMCSF/GMR alpha/CSF2RB (dimer)/LYN {active} [integral to membrane]
Outputs: GMCSF/GMR alpha/CSF2RB (dimer)/LYN/SYK {active} [integral to membrane]
Where:
  GMCSF/GMR alpha/CSF2RB (dimer)/LYN/SYK {active} = complex of 2 GMCSF (CSF2), Lyn {active, O4'-phospho-L-tyrosine}, Syk {active, O4'-phospho-L-tyrosine}, 2 GMR alpha (CSF2RA), 2 CSF2RB
PMID: 8666899
Next: apoptosis

Reaction 34: Complex assembly
Inputs: GMCSF/GMR alpha/CSF2RB (dimer) {active} [integral to membrane] + IKK beta (IKBKB)
Outputs: GMCSF/GMR alpha/CSF2RB (dimer)/IKK beta {active} [integral to membrane]
Where:
  GMCSF/GMR alpha/CSF2RB (dimer)/IKK beta {active} = complex of 2 GMCSF (CSF2), IKK beta (IKBKB), 2 GMR alpha (CSF2RA), 2 CSF2RB
PMID: 12637324

Reaction 35
Inputs: PKA Family
Outputs: PKA Family-active (PRKACA) {active}
Enzyme or catalyst: GMCSF (CSF2) [extracellular region]
Where:
  PKA Family = any of PRKACG, PRKACB, PKA C-alpha (PRKACA)
  PKA Family-active (PRKACA) {active} = any of PRKACG {active}, PRKACB {active}, PKA C-alpha (PRKACA) {active}
PMID: 16437163
Next: step 36

Reaction 36
Inputs: GMCSF/GMR alpha/CSF2RB/JAK2 (dimer)
Outputs: GMCSF/GMR alpha/CSF2RB/JAK2 (dimer) {active}
Takes place in: integral to membrane
Enzyme or catalyst: PKA Family-active (PRKACA) {active}
Where:
  GMCSF/GMR alpha/CSF2RB/JAK2 (dimer) {active} = complex of 2 GMCSF (CSF2), 2 Jak2 {inactive}, 2 CSF2RB {O-phospho-L-serine at 601}, 2 GMR alpha (CSF2RA)
PMID: 16437163, 9389692, 10477722
Next: step 41, step 37

Reaction 37: Complex assembly
Inputs: YWHAZ + GMCSF/GMR alpha/CSF2RB/JAK2 (dimer) {active} [integral to membrane]
Outputs: GMCSF/GMR alpha/CSF2RB/JAK2 (dimer)/YWHAZ {active} [integral to membrane]
Where:
  GMCSF/GMR alpha/CSF2RB/JAK2 (dimer)/YWHAZ {active} = complex of 2 GMCSF (CSF2), YWHAZ {O4'-phospho-L-tyrosine at 179}, 2 Jak2 {inactive}, 2 CSF2RB {O-phospho-L-serine at 601}, 2 GMR alpha (CSF2RA)
PMID: 19218246, 16437163, 12920017, 10477722
Next: step 38

Reaction 38: Complex assembly
Inputs: GMCSF/GMR alpha/CSF2RB/JAK2 (dimer)/YWHAZ {active} [integral to membrane] + SHC (SHC1)
Outputs: GMCSF/GMR alpha/CSF2RB/JAK2 (dimer)/YWHAZ/SHC {active} [integral to membrane]
Where:
  GMCSF/GMR alpha/CSF2RB/JAK2 (dimer)/YWHAZ/SHC {active} = complex of YWHAZ {O4'-phospho-L-tyrosine at 179}, 2 GMCSF (CSF2), SHC (SHC1), 2 Jak2 {inactive}, 2 CSF2RB {O-phospho-L-serine at 601}, 2 GMR alpha (CSF2RA)
PMID: 19218246
Next: step 39

Reaction 39: Complex assembly
Inputs: PI3K {form 2} [cytoplasm] + GMCSF/GMR alpha/CSF2RB/JAK2 (dimer)/YWHAZ/SHC {active} [integral to membrane]
Outputs: GMCSF/GMR alpha/CSF2RB/JAK2 (dimer)/YWHAZ/SHC/PI3K {active} [integral to membrane]
Where:
  GMCSF/GMR alpha/CSF2RB/JAK2 (dimer)/YWHAZ/SHC/PI3K {active} = complex of P110-alpha (PIK3CA), 2 GMCSF (CSF2), YWHAZ {O4'-phospho-L-tyrosine at 179}, PIK3R1, SHC (SHC1), 2 Jak2 {inactive}, 2 CSF2RB {O-phospho-L-serine at 601}, 2 GMR alpha (CSF2RA)
PMID: 19218246, 16437163, 8223433, 12920017, 7508938
Next: step 40

Reaction 40: Complex assembly
Inputs: GMCSF/GMR alpha/CSF2RB/JAK2 (dimer)/YWHAZ/SHC/PI3K {active}
Takes place in: integral to membrane
PMID: 19218246, 8223433, 12920017, 7508938

Reaction 41: Complex assembly
Inputs: GMCSF/GMR alpha/CSF2RB/JAK2 (dimer) {active}
Takes place in: integral to membrane
PMID: 12920017

Participating genes (38): CCL2, CISH, CSF2, CSF2RA, CSF2RB, FOS, GAB2, GRB2, HRAS, IKBKB, IRF8, JAK2, KRAS, LYN, MAP2K1, MAP2K2, MAPK1, MAPK3, NRAS, O00145, OSM, PIK3CA, PIK3R1, PIM1, PRKACA, PRKACB, PRKACG, PTPN11, RAF1, SHC1, SOS1, STAT1, STAT2, STAT3, STAT5A, STAT5B, SYK, YWHAZ